# medium-chain acyl-CoA ligase / lipoate-activating enzyme
KEGG ortholog K23756
Symbol: ACSM1, LAE
EC: 6.2.1.2

Reactions catalysed:
ATP + Butanoic acid + CoA <=> AMP + Diphosphate + Butanoyl-CoA (R01176)
ATP + (R)-Lipoate <=> Diphosphate + Lipoyl-AMP (R07770)

Pathways:
Butanoate metabolism (map00650)
Lipoic acid metabolism (map00785)
Metabolic pathways (map01100)

Functional classification:
KEGG Orthology (KO) > Brite Hierarchies > Protein families: metabolism > Lipid biosynthesis proteins
Enzymes > 6. Ligases > 6.2  Forming carbon-sulfur bonds > 6.2.1  Acid-thiol ligases > 6.2.1.2  medium-chain acyl-CoA ligase
Lipid biosynthesis proteins > Acyl-CoA ligase > Short/medium chain acyl-CoA ligase

Genes in model organisms:
Homo sapiens (human): ACSM1
Mus musculus (house mouse): Acsm1
Rattus norvegicus (rat): Acsm1

Cross-references:
GO: 0047760

References:
Fujiwara K et al. Purification, characterization, and cDNA cloning of lipoate-activating enzyme from bovine liver. J Biol Chem 276:28819-23 (2001) doi:10.1074/jbc.M101748200
Kasuya F et al. Purification, characterization, and mass spectrometric sequencing of a medium chain acyl-CoA synthetase from mouse liver mitochondria and comparisons with the homologues of rat and bovine. Protein Expr Purif 47:405-14 (2006) doi:10.1016/j.pep.2005.11.006
